Molecular Processes of Dodder Haustorium Formation on Host Plant under Low Red/Far Red (R/FR) Irradiation
Molecular Processes of Dodder Haustorium Formation on Host Plant under Low Red/Far Red (R/FR) Irradiation. Hangkai Pan, et al. Int J Mol Sci. 2022 Jul;23(14):7528. PMC9322645, F8

Lignin synthesis pathway. FPKM value of unigenes of the enzymes are indicated from blue to red (low to high) across stage 0, stage 1, stage 2, and stage 3 under low R/FR ratio (L0, L1, L2, and L3) and high R/FR ratio (H0, H1, H2 and H3). PAL: phenylalanine ammonia-lyase; CYP73A: trans-cinnamate 4-monooxygenase; 4CL: 4 coumarate CoA ligase; Prx: peroxidase; CCR: cinnamoyl CoA reductase; CAD: cinnamyl-alcohol dehydrogenase; COMT: caffeic acid 3-O-methyltransferase; CCoAOMT: Caffeoyl-CoA O-methyltransferase; F5H: ferulate-5-hydroxylase.

Candidate Homo sapiens genes, from OCR of the figure and alias matching: CAD, PRX, COMT, H1-0
